# Acriflavine
KEGG compound C11273

[Properties]
- Formula: C14H14N3. C13H11N3. Cl
- Exact mass: 468.1829
- Mol weight: 468.9806

[Classification]
- Classification of Japanese OTC drugs > Agents for respiratory organs > 27 Gargles
- Risk category of Japanese OTC drugs > Third-class OTC drugs > Inorganic and organic chemicals > Acriflavine

[Cross-references]
- CAS: 8048-52-0
- PubChem: 13450
- NIKKAJI: J1.600.303D
